Possible Homo sapiens genes, matched automatically to the figure's text: APOE, LZTR1, DGAT1, APOB

Caption: HCV assembly involves a concerted action of all viral proteins and hijacks the host lipoprotein synthesis pathway. The color code for the viral proteins is similar to , with non-structural proteins in green, and components of the replication complex in light green. Upon cleavage of its C-terminus, core protein is loaded onto LDs, a process controlled by DGAT1 []. The junction between core-loaded LDs and the replication-complex-rich ER membranes forms the platform for virion assembly. Newly replicated viral genomes are transferred to the assembly sites via NS3/4A or NS5A. NS2 and p7 connect replication complexes and core proteins to the glycoproteins. Virus budding occurs by encapsidation of the viral RNA, and envelopment in the ER membrane. The subsequent interplay with the host lipoprotein pathway remains poorly understood. Note that this schema represents one hypothetical model among several. Indeed, lipoprotein components might be incorporated within the viral particle concomitant with budding, as suggested by the co-trafficking of core and apoE []. Alternatively, as depicted in this model, dense intracellular virions might bud and, in a second step, mature by incorporating lipoprotein components within the lumen of the secretory pathway. This could happen by acquisition of apoE and fusion with luminal LDs, normally involved in the maturation of the VLDL precursors. The differences in biophysical properties of intra- and extracellular virions support this hypothesis of a late association [].
Paper: Incorporation of Hepatitis C Virus E1 and E2 Glycoproteins: The Keystones on a Peculiar Virion. Gabrielle Vieyres, et al. Viruses. 2014 Mar;6(3):1149-1187. PMC3970144, F6
Pathway figure: HCV assembly involves a concerted action of all viral proteins and hijacks the host lipoprotein synthesis pathway
